7-methoxyresorufin
Rattus norvegicus, Comparative Toxicogenomics Database, MeSH C076580

Interactions in context:
- 3,4,3',4'-tetrachlorobiphenyl inhibits the reaction [CYP1A2 protein results in decreased methylation of 7-methoxyresorufin] (PMID 12635099)
- 3,4,5,3',4'-pentachlorobiphenyl inhibits the reaction [CYP1A2 protein results in decreased methylation of 7-methoxyresorufin] (PMID 12635099)
- CYP1A2 protein binds to and affects the metabolism of 7-methoxyresorufin (PMID 15659567)
- CYP1A2 protein results in decreased methylation of 7-methoxyresorufin (PMID 12635099)
- CYP1A2 protein results in increased metabolism of 7-methoxyresorufin (PMID 22785257)
- Tetrachlorodibenzodioxin inhibits the reaction [CYP1A2 protein results in decreased methylation of 7-methoxyresorufin] (PMID 12635099)

Effects on cell and tissue processes:
- [beta-Naphthoflavone results in increased oxidative demethylation] which results in decreased methylation of 7-methoxyresorufin, in Liver (PMID 22610983)
- [beta-Naphthoflavone results in increased xenobiotic catabolic process] which results in increased metabolism of 7-methoxyresorufin, in Liver, Microsomes (PMID 9929512)
- [Isoniazid results in increased xenobiotic catabolic process] which results in increased metabolism of 7-methoxyresorufin, in Liver, Microsomes (PMID 9929512)
- [Methylcholanthrene results in increased xenobiotic catabolic process] which results in increased metabolism of 7-methoxyresorufin, in Liver, Microsomes (PMID 9929512)
